Curated chemical-gene interactions, Comparative Toxicogenomics Database
Organism: Rattus norvegicus

The compound results in decreased expression of protein:
- Ace, Acta2, AGTR1, Mapk14 (PMID 28091615)

The compound results in increased expression of protein:
- Ace2, Nr1h3 (PMID 28091615)

Interactions in context:
- the compound inhibits the reaction [Adenine results in increased expression of ACTA2 mRNA] (PMID 28866419)
- the compound inhibits the reaction [Paraquat results in decreased activity of CAT protein] (PMID 28696894, 28921394)
- [Prednisolone co-treated with the compound] inhibits the reaction [Paraquat results in decreased activity of CAT protein] (PMID 28921394)
- the compound inhibits the reaction [Adenine results in decreased expression of CDH1 protein] (PMID 28866419)
- the compound inhibits the reaction [Dimethylnitrosamine results in increased expression of COL1A1 mRNA] (PMID 15571005)
- the compound inhibits the reaction [Adenine results in increased expression of CTNNB1 protein] (PMID 28866419)
- the compound inhibits the reaction [Adenine results in increased expression of FN1 protein] (PMID 28866419)
- the compound inhibits the reaction [Dimethylnitrosamine results in increased expression of MMP2 mRNA] (PMID 15571005)
- the compound inhibits the reaction [Paraquat results in increased expression of MMP2 mRNA] (PMID 28696894, 28921394)
- the compound promotes the reaction [Prednisolone inhibits the reaction [Paraquat results in increased expression of MMP2 mRNA]] (PMID 28921394)
- the compound inhibits the reaction [Adenine results in decreased expression of PPARG mRNA] (PMID 28866419)
- the compound inhibits the reaction [Adenine results in increased expression of RELA mRNA] (PMID 28866419)
- the compound inhibits the reaction [Carbon Tetrachloride results in increased expression of SERPINE1 mRNA] (PMID 12445421)
- the compound inhibits the reaction [Carbon Tetrachloride results in increased expression of SMAD7 mRNA] (PMID 12445421)
- the compound inhibits the reaction [Adenine results in increased expression of SPP1 mRNA] (PMID 28866419)
- the compound inhibits the reaction [Adenine results in increased expression of TGFB1 mRNA] (PMID 28866419)
- the compound inhibits the reaction [Carbon Tetrachloride results in increased expression of TGFB1 mRNA] (PMID 12445421)
- the compound inhibits the reaction [Dimethylnitrosamine results in increased expression of TGFB1 mRNA] (PMID 15571005)
- the compound inhibits the reaction [Paraquat results in increased expression of TGFB1 mRNA] (PMID 28696894, 28921394)
- the compound promotes the reaction [Prednisolone inhibits the reaction [Paraquat results in increased expression of TGFB1 mRNA]] (PMID 28921394)
- the compound inhibits the reaction [Carbon Tetrachloride results in increased expression of TIMP1 mRNA] (PMID 12445421)
- the compound inhibits the reaction [Dimethylnitrosamine results in increased expression of TIMP1 mRNA] (PMID 15571005)
- the compound inhibits the reaction [Paraquat results in increased expression of TIMP1 mRNA] (PMID 28696894, 28921394)
- the compound promotes the reaction [Prednisolone inhibits the reaction [Paraquat results in increased expression of TIMP1 mRNA]] (PMID 28921394)
- the compound promotes the reaction [Tacrolimus results in decreased expression of TIMP1 mRNA] (PMID 15854665)
- [the compound co-treated with Prednisolone] inhibits the reaction [Paraquat results in increased expression of TNF mRNA] (PMID 28921394)
- the compound inhibits the reaction [Adenine results in increased expression of TNF mRNA] (PMID 28866419)
- the compound inhibits the reaction [Paraquat results in increased expression of TNF mRNA] (PMID 28696894, 28921394)

Effects on cell and tissue processes:
- the compound promotes the reaction [Prednisolone inhibits the reaction [Paraquat results in increased collagen biosynthetic process]], in Pulmonary Alveoli (PMID 28921394)
- the compound promotes the reaction [Prednisolone inhibits the reaction [Paraquat results in increased collagen biosynthetic process]], in Bronchioles (PMID 28921394)
- Prednisolone promotes the reaction [the compound inhibits the reaction [Paraquat results in increased collagen biosynthetic process]], in Pulmonary Alveoli (PMID 28921394)
- Prednisolone promotes the reaction [the compound inhibits the reaction [Paraquat results in increased collagen biosynthetic process]], in Bronchioles (PMID 28921394)
- the compound inhibits the reaction [[Paraquat affects collagen fibril organization] which results in increased abundance of Hydroxyproline], in Lung (PMID 28696894)
- the compound inhibits the reaction [Paraquat results in increased collagen fibril organization], in Pulmonary Alveoli (PMID 28921394)
- the compound inhibits the reaction [Paraquat results in increased collagen fibril organization], in Bronchioles (PMID 28921394)
- the compound inhibits the reaction [Paraquat results in increased leukocyte migration involved in inflammatory response], in Lung (PMID 28696894)
- the compound inhibits the reaction [Paraquat results in increased leukocyte migration involved in inflammatory response], in Pulmonary Alveoli (PMID 28921394)
- the compound promotes the reaction [Prednisolone inhibits the reaction [Paraquat results in increased leukocyte migration involved in inflammatory response]], in Pulmonary Alveoli (PMID 28921394)
- Prednisolone promotes the reaction [the compound inhibits the reaction [Paraquat results in increased leukocyte migration involved in inflammatory response]], in Pulmonary Alveoli (PMID 28921394)
- the compound inhibits the reaction [[Paraquat affects lipid catabolic process] which results in increased abundance of Lipid Peroxides], in Lung (PMID 28696894)
- the compound inhibits the reaction [Paraquat results in increased lipid catabolic process], in Lung (PMID 28921394)
- [Prednisolone co-treated with the compound] inhibits the reaction [Paraquat results in increased lipid catabolic process], in Lung (PMID 28921394)
- the compound inhibits the reaction [Paraquat results in increased protein oxidation], in Lung (PMID 28921394)
- Prednisolone promotes the reaction [the compound inhibits the reaction [Paraquat results in increased protein oxidation]], in Lung (PMID 28921394)
- the compound promotes the reaction [candesartan cilexetil results in decreased regulation of blood pressure], in Cardiovascular System (PMID 15561744)
- the compound inhibits the reaction [Paraquat results in decreased superoxide dismutase activity], in Lung (PMID 28696894, 28921394)
- [Prednisolone co-treated with the compound] inhibits the reaction [Paraquat results in decreased superoxide dismutase activity], in Lung (PMID 28921394)

Compound: pirfenidone (MeSH C093844)
